Organism: Homo sapiens
Source: HPA subcellular, location

Members (2371):
AACS, AADAT, AAK1, AASS, ABCA12, ABCA13, ABCA2, ABCA3, ABCB9, ABCC4, ABCG1, ABCG8, ABHD14A, ABHD17A, ABHD3, ABHD5, ABHD6, ABI2, ABT1, ABTB2, ACBD4, ACBD7, ACE, ACHE, ACKR2, ACKR3, ACKR4, ACOT8, ACOX2, ACRBP, ACSBG1, ACSL1, ACSM5, ACTL10, ACTR10, ACVR1B, ACY1, ADAM10, ADAM15, ADAM19, ADAM9, ADAMTS13, ADAMTS14, ADAMTS16, ADAMTS19, ADAMTS2, ADAMTS7, ADAMTS9, ADAMTSL1, ADAMTSL2
ADAMTSL3, ADCY2, ADCY5, ADCYAP1R1, ADGRA2, ADGRE2, ADGRG5, ADGRV1, ADHFE1, ADRA1A, ADRA2B, AEBP1, AFTPH, AGFG1, AGK, AGMO, AGPAT4, AGR3, AGRP, AGTR1, AGTRAP, AGXT, AIFM2, AKAP3, AKAP7, AKAP9, AKT2, ALCAM, ALDH3A1, ALDOC, ALG13, ALOX12B, ALS2, AMACR, AMBN, AMBP, AMBRA1, AMER1, AMH, AMHR2, AMIGO1, ANAPC1, ANAPC15, ANAPC7, ANGPTL4, ANKRD13B, ANKRD2, ANKRD26, ANKRD27, ANKRD31
ANKRD35, ANKRD39, ANKRD6, ANO10, ANTXR1, ANXA10, ANXA11, ANXA8, ANXA8L1, AOAH, AP1B1, AP1G1, AP1M1, AP1M2, AP1S1, AP1S2, AP1S3, AP2A1, AP2A2, AP2B1, AP3B1, AP3S1, AP3S2, AP4B1, AP4S1, AP5B1, APBA3, APEX2, APLP2, APOA1, APOA4, APOB, APOE, APOL4, APP, APPL1, APPL2, AQP10, AQP11, AQP7, AQP7B, ARAP1, ARC, ARCN1, ARFGAP1, ARFIP1, ARHGAP1, ARHGAP25, ARHGAP30, ARHGAP36
ARHGEF10L, ARHGEF33, ARL14EP, ARL4D, ARL6, ARMC8, ARMCX4, ARMH3, ARPC1B, ARPC5, ARPP19, ARR3, ARRDC4, ARSD, ARSF, ARSI, ARSK, ARV1, ASAP3, ASB7, ASGR1, ASIP, ASPSCR1, ASTN1, ATF3, ATG12, ATG2A, ATG2B, ATG5, ATG9A, ATM, ATP11A, ATP13A1, ATP1A1, ATP23, ATP6V0A1, ATP6V0A2, ATP6V0C, ATP6V0D2, ATP6V1A, ATP6V1B2, ATP8A1, ATP8B4, ATPSCKMT, ATXN7L2, AUH, AUP1, AXIN1, AXL, AZGP1
AZU1, B3GALNT1, B3GAT1, B3GNT2, B3GNTL1, B4GALNT3, B4GALNT4, B4GALT2, B4GALT5, B9D1, B9D2, BAAT, BAG5, BAG6, BAMBI, BARX1, BBOX1, BBS2, BCAS1, BCL2L12, BCL2L14, BCL3, BCL6B, BCL7A, BCS1L, BDKRB2, BEND7, BHLHE41, BICD1, BICDL1, BIRC6, BLNK, BLOC1S4, BLOC1S5, BLTP3B, BLVRB, BMAL1, BMP2, BMP7, BMP8A, BMP8B, BORCS5, BORCS6, BORCS7, BORCS8, BPIFB2, BRAF, BRD10, BRD3OS, BSG
BST2, BTAF1, BTBD18, BTBD3, BTG2, BTN3A1, BTN3A3, BTNL9, BZW1, C10orf62, C10orf67, C11orf16, C11orf24, C11orf42, C11orf91, C12orf60, C15orf61, C18orf32, C19orf81, C19orf84, C1GALT1C1, C1QL1, C1QL2, C1QL3, C1QL4, C1QTNF12, C1QTNF4, C1QTNF7, C1orf105, C1orf53, C20orf141, C20orf173, C2CD4C, C3orf49, C4orf36, C5AR1, C9orf153, C9orf72, CA10, CA11, CA13, CA4, CAAP1, CAB39, CAB39L, CACNA1H, CACNB3, CACNG4, CADPS, CADPS2
CALB1, CALCOCO2, CALCR, CALN1, CAMLG, CAMTA2, CAPN6, CAPN8, CAPN9, CAPS2, CAPZB, CARF, CASP10, CAT, CATSPER2, CAV2, CAV3, CAVIN1, CBS, CC2D1B, CCDC122, CCDC134, CCDC136, CCDC169, CCDC22, CCDC32, CCDC65, CCDC66, CCDC83, CCDC92, CCDC93, CCKBR, CCL15, CCL2, CCN2, CCN3, CCNL2, CCT3, CCZ1, CCZ1B, CD14, CD1B, CD1C, CD24, CD27, CD276, CD300A, CD300C, CD320, CD3D
CD40, CD47, CD59, CD63, CD68, CD82, CD84, CD93, CDC25B, CDCP1, CDH12, CDH24, CDK5R1, CDK5RAP3, CDKL1, CDKL3, CDX2, CEBPA, CEBPZ, CECR2, CELF2, CELSR2, CEMIP2, CEP164, CEP295NL, CEP83, CEP85, CERK, CERS4, CFAP126, CFAP418, CFAP73, CFB, CFDP1, CFH, CFHR1, CFHR3, CFP, CGRRF1, CHCT1, CHEK1, CHGA, CHGB, CHI3L1, CHIC1, CHIC2, CHP1, CHPF, CHPT1, CHRDL2
CHST7, CIC, CIDEB, CILK1, CIMAP3, CIMIP2C, CITED2, CITED4, CKLF, CKS1B, CKS2, CLBA1, CLCF1, CLCN3, CLCN4, CLDN14, CLDN2, CLDN23, CLDN7, CLDN9, CLEC16A, CLINT1, CLIP4, CLN6, CLNK, CLOCK, CLPSL2, CLRN1, CLSTN2, CLTA, CLTB, CLTCL1, CLTRN, CLUAP1, CLUH, CMKLR2, CMTM4, CMTM5, CMTM6, CMTR1, CNGA1, CNIH1, CNNM2, CNPY4, CNST, CNTD1, CNTF, CNTNAP5, COCH, COG4
COL12A1, COL14A1, COL1A1, COL20A1, COL22A1, COL25A1, COL26A1, COL4A2, COL4A3, COL4A5, COL5A1, COL6A3, COL7A1, COL8A1, COL9A2, COLEC12, COLGALT1, COLGALT2, COMMD2, COMMD4, COMMD7, COMT, COPB1, COPS2, CORO2A, CPE, CPEB4, CPLX1, CPLX2, CPM, CPNE6, CPQ, CPSF2, CPSF4, CRB1, CREB3, CREB5, CREG1, CREM, CRIPTO, CRIPTO3, CRISPLD2, CROT, CRP, CRYGA, CRYGB, CRYGC, CRYGD, CSAD, CSF1R
CSF2, CSK, CSMD1, CSNK1G2, CSPG5, CSPP1, CSRNP1, CST3, CSTF2T, CT55, CTAG1B, CTAG2, CTDP1, CTDSPL, CTNNA1, CTNS, CTSA, CTSB, CTSC, CTSE, CTSF, CTSH, CTSK, CTSL, CTSS, CTSZ, CTTN, CXCL16, CXCL5, CXorf38, CYB561A3, CYB5A, CYP17A1, CYP27C1, CYP2C18, CYP2C19, CYP2C8, CYP2C9, CYP2U1, CYP3A4, CYP3A43, CYP3A5, CYP3A7, CYP4B1, CYSRT1, CZIB, DAAM2, DAB1, DAB2, DACT3
DAG1, DAP, DAPK2, DAPK3, DBF4B, DBH, DBNL, DBX2, DCAF15, DCHS2, DCLK3, DCP1B, DCT, DCUN1D4, DDX31, DEFA5, DENND10, DENND1A, DENND3, DENND4C, DENND5A, DENND6A, DEPP1, DERL3, DESI2, DGAT2, DGKA, DGKG, DGKH, DHRS12, DHRS13, DHRS4, DIAPH2, DIDO1, DIO2, DIO3, DIP2C, DIPK1B, DIRAS1, DISP2, DKK3, DKKL1, DLC1, DLG1, DLG2, DLGAP1, DLGAP4, DLK2, DLX1, DMPK
DMRT2, DMRTA1, DNAAF3, DNAH7, DNAI7, DNAJA3, DNAJB13, DNAJC13, DNAJC16, DNAJC22, DNAJC5, DNASE1, DNM1L, DOLPP1, DOP1A, DPCD, DPP7, DPT, DPY19L1, DPY19L4, DPYSL4, DRAM2, DRG2, DTD2, DTWD1, DTX4, DUSP22, DVL1, DYDC2, DYNLT4, DYRK4, DZIP3, E2F5, EAF1, EBF1, EBF3, ECHDC1, ECSCR, ECT2L, EDA, EEA1, EEF2KMT, EEPD1, EFHB, EFNA5, EFTUD2, EGFL8, EGLN1, EGR3, EHBP1L1
EIF1AD, EIF2B3, EIF4ENIF1, EIF5A2, ELANE, ELAVL4, ELFN2, ELMOD1, ELOC, ELOVL3, EML6, EMP1, EMP3, ENO4, ENTPD4, ENTPD8, ENTREP2, EPGN, EPHA5, EPHX4, EPN1, EPN2, EPN3, EPS15, EPS15L1, EPS8L3, ERC1, ERCC3, EREG, ERGIC1, ERGIC2, ERI1, ERICH2, ERV3-1, ESM1, ESPL1, ESPN, ESR1, ESR2, ETAA1, ETV3, EVA1A, EVI2A, EVI5, EVL, EXOC2, EXOC3L1, EXOC3L2, EXOC5, EXOC7
EXOSC4, EXOSC8, F11, F3, FAAP24, FAM110A, FAM114A2, FAM161B, FAM177A1, FAM180A, FAM184A, FAM186A, FAM219A, FAM220A, FAM3B, FAM43A, FAM72A, FAM72B, FAM72C, FAM72D, FAM78A, FAM78B, FAM83E, FAM86B1, FAM86B2, FAM89A, FAM98A, FAM98B, FANCD2OS, FANCL, FAT2, FBXL6, FBXO16, FBXO45, FBXO46, FBXW11, FBXW12, FBXW7, FCGR1A, FCHO2, FCSK, FERMT3, FES, FETUB, FEZF2, FFAR4, FGD6, FGF23, FGFR2, FGFRL1
FGG, FIG4, FJX1, FKBP1B, FLCN, FLOT1, FLOT2, FMNL3, FMO4, FNBP1, FNBP1L, FNDC11, FOSB, FOXF2, FOXI1, FOXJ3, FOXK2, FOXN2, FPGT, FRAT1, FRMPD2, FSD1L, FST, FSTL1, FSTL4, FTCDNL1, FTO, FUCA1, FUT4, FYCO1, FZD3, FZD7, G2E3, GAA, GABARAP, GABARAPL1, GABRD, GAD1, GAK, GAL, GAL3ST1, GALNT16, GALNT18, GALNT5, GALNT8, GALNT9, GAPDH, GAPT, GARNL3, GAS8
GASK1A, GCG, GCNT3, GCNT7, GCSH, GDE1, GDF10, GDF11, GDF6, GDF7, GDNF, GFPT2, GFRA2, GGA1, GGH, GGT1, GGT7, GIGYF1, GIMAP4, GIMAP7, GIPR, GJA1, GJB3, GLB1, GLB1L2, GLDN, GLI3, GLIPR1, GLIPR1L2, GLIPR2, GLRA1, GLRA2, GLRA3, GLRX2, GLT8D2, GLTPD2, GM2A, GNAT3, GNAZ, GNG2, GNL1, GNPAT, GNPDA1, GNPDA2, GOLGA6A, GOLGA6B, GOLGA6C, GOLGA6D, GOLPH3, GOLT1B
GPBP1, GPC6, GPER1, GPHA2, GPHN, GPR108, GPR137C, GPR17, GPR171, GPR174, GPR180, GPR37L1, GPR65, GPRC5A, GPRC5B, GPRIN1, GRAMD1B, GRB10, GRHL1, GRIK1, GRIN2A, GRIPAP1, GRK2, GRM1, GSAP, GSDMC, GSK3B, GSKIP, GSPT1, GTPBP2, GUCY2C, GULP1, GUSB, GXYLT1, GYG1, HACL1, HAND2, HAO1, HAO2, HAPLN1, HAPSTR1, HAVCR1, HBEGF, HCK, HCST, HDHD2, HDHD3, HEATR4, HEATR5B, HEBP1
HECTD4, HEG1, HELLS, HEPACAM, HEPACAM2, HES4, HEXA, HEXIM1, HFM1, HIP1, HIP1R, HK2, HLA-DMA, HLA-DMB, HLA-DPA1, HLA-E, HMCN2, HMOX2, HNF1B, HOOK2, HOXA2, HP, HPGDS, HPR, HPS6, HPSE, HS3ST1, HS3ST3B1, HSD11B1L, HSD11B2, HSD17B13, HSD17B3, HSD17B6, HSDL1, HSPA1A, HSPA1B, HSPA1L, HSPA2, HSPA6, HSPA8, HSPB9, HSPBP1, HTRA3, HYKK, IAPP, IBSP, ICA1, ICAM1, ICOSLG, IDI2
IDUA, IFI30, IFIT2, IFITM5, IGDCC3, IGF2R, IGFBP3, IGFBP5, IGFBPL1, IGIP, IGKC, IGSF10, IGSF8, IL11RA, IL13RA2, IL15RA, IL17RB, IL1R1, IL1RAP, IL20, IL20RB, IL26, IL27RA, IL33, IL37, IL6, ILVBL, IMPA1, INHA, INHBB, INHBE, INKA1, INKA2, INMT, INPP5F, INSIG1, INSL4, INSR, INTS13, INTU, IPO8, IQCA1, IQCC, IQCH, IQGAP2, IQSEC1, IQSEC2, IRAK1BP1, IRAK2, IRAK3
IRGQ, IRS1, IRX4, ISOC1, IST1, ITCH, ITFG1, ITFG2, ITGA7, ITGA9, ITGAX, ITIH1, ITIH4, ITIH5, ITLN1, ITM2A, ITM2B, ITPKA, ITPR1, ITPR3, ITPRIP, ITSN2, JAG2, JAGN1, JCAD, JKAMP, JMJD4, JOSD1, JTB, JUP, KANSL3, KAT5, KBTBD4, KCNA6, KCNA7, KCNAB1, KCNC1, KCNF1, KCNG1, KCNH1, KCNIP1, KCNIP2, KCNIP3, KCNIP4, KCNJ15, KCNJ16, KCNK1, KCNRG, KCNS1, KCNT2
KCTD14, KCTD16, KDELR1, KDR, KHDC1, KHDC1L, KHK, KIAA0319, KIAA1210, KIAA1328, KIAA1549L, KIAA1614, KIAA1755, KIDINS220, KIF11, KISS1, KISS1R, KITLG, KLF15, KLF5, KLF6, KLHL12, KLHL2, KLHL22, KLK8, KLRC3, KLRG1, KNDC1, KPTN, KRIT1, KRT222, KRT25, KSR1, L1TD1, L3HYPDH, L3MBTL4, LAMA5, LAMB2, LAMB3, LAMP2, LAMP3, LAMTOR1, LAMTOR2, LAMTOR4, LAPTM4A, LAS2, LBH, LDAF1, LDLR, LDLRAD4
LECT2, LEG1, LEP, LEPR, LGMN, LGR5, LGSN, LHFPL2, LHFPL3, LHFPL5, LIG1, LIG4, LINGO4, LIPA, LITAF, LIX1, LLGL2, LMAN1, LMBRD1, LMX1A, LNP1, LNX2, LOXL4, LPAR4, LPAR6, LPL, LRG1, LRP11, LRP1B, LRR1, LRRC15, LRRC17, LRRC24, LRRC36, LRRC37A, LRRC37A2, LRRC37A3, LRRC43, LRRK2, LRWD1, LSM14B, LSM4, LSM8, LSMEM1, LTK, LURAP1, LUZP1, LY96, LYN, LYPD1
LYPD3, LZTS3, MAF, MAK16, MAN1B1, MAN1C1, MAN2B1, MANBA, MANSC1, MAP3K14, MAP3K15, MAP4K2, MAPDA, MAPK15, MAPK8IP3, MARCHF1, MARCHF3, MARCO, MARF1, MARVELD3, MAST1, MATCAP1, MATN3, MBD1, MBOAT2, MCM2, MCOLN1, MDK, MED14, MED23, MEF2C, MEF2D, MEMO1, METAP1D, METTL23, METTL6, MEX3C, MFNG, MFSD14A, MFSD3, MFSD8, MGAM2, MGAT4B, MGAT4C, MGLL, MGRN1, MIA3, MINDY4, MITD1, MKLN1
MLF1, MLIP, MMD, MMP1, MMP16, MMP19, MMP2, MMP3, MMP7, MMP8, MMRN2, MNDA, MOSPD1, MPLKIP, MPO, MPPED2, MPV17L, MPZL1, MRAP, MRAS, MREG, MROH8, MS4A6A, MS4A6E, MSH6, MSLN, MSMP, MSS51, MST1, MTA3, MTFR2, MTHFSD, MTMR1, MTMR2, MTPAP, MUC5AC, MUC5B, MVB12A, MVB12B, MVK, MYBBP1A, MYBPHL, MYCBP2, MYCBPAP, MYCT1, MYD88, MYEOV, MYH15, MYLK3, MYLK4
MYMX, MYO16, MYOF, MYOM3, MYPN, MYT1L, NACC1, NADSYN1, NANOGP8, NAP1L3, NAXE, NBPF1, NBPF10, NBPF11, NBPF12, NBPF14, NBPF15, NBPF19, NBPF20, NBPF26, NBPF8, NBPF9, NBR1, NCAPH, NCS1, NDFIP2, NDNF, NDP, NDRG3, NDUFA6, NECAP1, NECTIN2, NEGR1, NEIL2, NEK10, NELFCD, NELL2, NET1, NEU1, NEU3, NEURL2, NFE2L3, NID1, NIF3L1, NINL, NIPBL, NISCH, NKG7, NKX2-1, NLRC3
NLRC4, NLRP2, NLRP5, NME6, NMRK2, NOL12, NOS1AP, NOSTRIN, NOX3, NOXA1, NOXRED1, NPAP1, NPAS4, NPHP3, NPHP4, NPL, NPPB, NPTX1, NR0B1, NR0B2, NR1H2, NRAP, NRCAM, NREP, NRG3, NRP2, NRSN2, NSMCE1, NSUN7, NTAQ1, NTF3, NTNG2, NTRK1, NTS, NUCB1, NUDT19, NUDT5, NUP85, NUS1, NXPE3, NXPH3, NYAP1, NYNRIN, OAZ1, OCC1, OCIAD1, ODF2, OIP5, OLFM3, OLFML2A
OLFML3, OLR1, ORM1, ORM2, OSBPL5, OSBPL8, OSBPL9, OSTM1, OTUD6A, OTX2, OVGP1, OVOL3, OXLD1, OXR1, P3H1, P3H2, P3H4, P4HA1, P4HA2, P4HTM, PACRGL, PACS1, PACSIN1, PACSIN2, PADI3, PAF1, PAG1, PAGE4, PAH, PAIP2, PAK3, PALD1, PAPPA2, PAQR4, PAQR5, PARM1, PAXIP1, PBLD, PBX4, PCBP3, PCDH10, PCDH15, PCDH17, PCDH20, PCDHA11, PCDHA6, PCDHAC1, PCDHB14, PCDHB16, PCDHB3
PCDHB5, PCDHGA1, PCDHGA10, PCDHGA11, PCDHGA12, PCDHGA2, PCDHGA3, PCDHGA4, PCDHGA5, PCDHGA6, PCDHGA7, PCDHGA8, PCDHGA9, PCDHGB1, PCDHGB2, PCDHGB3, PCDHGB4, PCDHGB5, PCDHGB6, PCDHGB7, PCDHGC4, PCDHGC5, PCED1B, PCOLCE, PCP2, PCSK1N, PCSK2, PDCD11, PDCD6IP, PDE6B, PDE6D, PDE6G, PDE6H, PDGFB, PDGFD, PDGFRB, PDXDC1, PDZK1, PEA15, PEF1, PELI3, PEMT, PENK, PEX11B, PEX2, PEX7, PFAS, PFN3, PGAP4, PGBD2
PGLYRP1, PGLYRP4, PGS1, PHEX, PHF14, PHGR1, PHKA1, PHLDB1, PHOSPHO2, PI15, PICALM, PIEZO2, PIGP, PIGQ, PIK3C2A, PIK3CB, PIK3CD, PIK3R4, PINLYP, PIP5K1B, PITPNA, PITPNB, PITPNM1, PITPNM2, PKIG, PKM, PKN3, PLA2G15, PLA2G4A, PLA2G4E, PLA2G4F, PLAC1, PLAGL1, PLAU, PLCG2, PLCH1, PLD1, PLEK2, PLEKHA6, PLEKHM1, PLEKHM3, PLEKHS1, PLG, PLGLB1, PLIN5, PLOD1, PLPP5, PLPP6, PLPP7, PLSCR2
PMAIP1, PMEPA1, PMF1, PNOC, PODXL, PODXL2, POGLUT3, POLB, POLE2, POLR3H, POP7, POR, PORCN, POU2AF2, POU2F1, POU2F2, PPA1, PPARG, PPIL6, PPIP5K2, PPM1J, PPM1N, PPOX, PPP1CC, PPP1R11, PPP1R15A, PPP1R21, PPP1R3D, PPP1R3F, PPP5C, PPT1, PPT2, PRAF2, PRCP, PRDM10, PRDM14, PRDX3, PREX1, PRICKLE2, PRKAR2A, PRKCE, PRKG1, PRNP, PRODH, PRPF6, PRPS1, PRPS1L1, PRPS2, PRR15, PRR22
PRR9, PRRC1, PRRG1, PRSS1, PRSS2, PRSS27, PRSS3, PRTG, PRTN3, PRX, PSAP, PSD3, PSG11, PSMA4, PSMA7, PSMA8, PSMB10, PSMB8, PSME3IP1, PTAFR, PTGR2, PTGR3, PTGS1, PTGS2, PTK2, PTK7, PTPN22, PTPN23, PTPN9, PTPRA, PTPRB, PTPRC, PTPRD, PTPRK, PTPRN2, PTPRZ1, PUSL1, PVR, PXT1, QPRT, QRICH2, QRSL1, QSOX1, RAB11A, RAB11B, RAB11FIP1, RAB11FIP2, RAB11FIP3, RAB11FIP4, RAB11FIP5
RAB12, RAB14, RAB15, RAB17, RAB20, RAB22A, RAB26, RAB29, RAB30, RAB31, RAB33A, RAB36, RAB3D, RAB40A, RAB40AL, RAB40B, RAB40C, RAB41, RAB44, RAB5A, RAB5B, RABEP1, RABEP2, RABEPK, RABGGTB, RABL2A, RABL2B, RAD1, RAD23A, RAD51C, RAET1G, RAET1L, RALY, RAMP2, RANBP2, RANBP6, RANGAP1, RAPGEF1, RASA1, RASA2, RASA4, RASA4B, RASGEF1B, RASL10B, RASSF10, RBBP8NL, RBMS3, RBP5, RBSN, RC3H2
RCAN2, RCHY1, RCN3, RCOR2, RDH5, RELL2, RELN, REPS1, REX1BD, RFC3, RFFL, RFT1, RFX1, RFX3, RFX5, RGL1, RGPD1, RGPD2, RGPD3, RGPD4, RGPD6, RGPD8, RGR, RGS17, RGS5, RGS6, RGS8, RGS9, RHBDF1, RHOBTB3, RHOH, RHOQ, RILPL2, RIMBP3, RIMBP3B, RIMBP3C, RINL, RIPK4, RLIG1, RNASE1, RND1, RNF121, RNF13, RNF135, RNF144A, RNF149, RNF151, RNF157, RNF167, RNF182
RNF26, RNF39, ROBO2, ROBO3, ROPN1L, ROS1, RP2, RP9, RPGRIP1, RPIA, RPL12, RPL7A, RPRD2, RPS12, RPTOR, RRAGA, RRAGB, RRAGC, RRAGD, RRAS, RRP12, RSKR, RSL1D1, RSPO1, RSU1, RTCB, RTN2, RUBCN, RUFY1, RUNDC3A, RUNX1, RUNX3, RUSF1, RWDD2A, RYR1, RYR3, S100B, S1PR1, SAFB2, SALL2, SALL4, SAMD11, SAMD5, SAMD9, SAPCD1, SARS2, SASS6, SAYSD1, SBSN, SBSPON
SCAMP1, SCAMP2, SCAMP3, SCAMP4, SCARB1, SCCPDH, SCG2, SCG3, SCGB2A1, SCN3B, SCN8A, SCNN1A, SCRN3, SDF2, SEC13, SEC14L4, SEC22A, SEC23B, SEC23IP, SEC24A, SEC24B, SEC24C, SEC24D, SEC31A, SEC31B, SELPLG, SEMA3A, SEMA3D, SEMA3E, SEMA4B, SEMA4D, SEMA4G, SEMA7A, SENP8, SEPSECS, SERINC5, SERPINA1, SERPINA4, SERPINB5, SERPIND1, SERTM1, SETDB1, SEZ6L, SFXN4, SGCE, SGK3, SH3BP5L, SH3RF1, SHANK2, SHISA2
SHISA9, SHISAL1, SHLD1, SHOX, SHROOM1, SHROOM4, SIAH2, SIGLEC14, SIGLEC7, SIK1, SIK2, SIKE1, SIRPB1, SIRT6, SIX5, SLA2, SLAMF7, SLC12A1, SLC12A2, SLC12A6, SLC15A3, SLC16A10, SLC16A6, SLC18A2, SLC1A3, SLC22A23, SLC22A3, SLC23A2, SLC25A25, SLC25A35, SLC26A11, SLC26A2, SLC26A7, SLC27A4, SLC28A2, SLC29A3, SLC2A8, SLC30A1, SLC30A2, SLC30A3, SLC30A8, SLC33A1, SLC35B1, SLC35B2, SLC35F6, SLC38A5, SLC38A9, SLC39A3, SLC39A5, SLC43A1
SLC43A3, SLC44A2, SLC45A3, SLC48A1, SLC49A4, SLC4A11, SLC4A1AP, SLC4A9, SLC51B, SLC66A1, SLC6A11, SLC6A12, SLC6A14, SLC6A15, SLC6A3, SLC6A4, SLC7A11, SLC7A14, SLC7A4, SLC7A5, SLC7A6, SLC9A6, SLC9A7, SLCO5A1, SLF2, SLFN5, SLITRK5, SMAD2, SMAD3, SMARCA1, SMARCA2, SMARCD1, SMG9, SMIM17, SMIM3, SMIM5, SMIM8, SMOX, SMPD2, SMU1, SMURF1, SMYD4, SNAP25, SNRK, SNX11, SNX14, SNX15, SNX16, SNX17, SNX21
SNX22, SNX24, SNX25, SNX27, SNX5, SNX7, SNX8, SOBP, SOCS1, SOHLH2, SORCS2, SOS2, SOSTDC1, SOX15, SOX30, SP2, SPA17, SPACA9, SPACDR, SPAG16, SPANXA1, SPANXB1, SPANXC, SPANXD, SPANXN4, SPARC, SPATA21, SPATA33, SPATA4, SPATA6, SPATA7, SPCS1, SPCS2, SPECC1, SPEG, SPG21, SPHK1, SPINK4, SPINK5, SPINK9, SPINT2, SPIRE2, SPNS1, SPOCK1, SPON1, SPON2, SPOPL, SPPL2A, SPPL3, SPRYD3
SPRYD7, SPTAN1, SPTBN2, SQLE, SQSTM1, SRC, SREBF2, SRR, SRRM5, SSNA1, SSTR1, ST14, ST3GAL2, ST3GAL5, ST6GALNAC5, STAM, STAM2, STARD13, STARD3, STARD3NL, STARD5, STEAP2, STK11IP, STK39, STMN2, STMN4, STOM, STOML1, STPG3, STX10, STX12, STX16, STX1A, STX1B, STX2, STX3, STX8, SULT2B1, SUMF2, SUSD4, SUSD5, SV2C, SYBU, SYCE1, SYK, SYNC, SYNDIG1, SYNGR3, SYNPO2, SYNPR
SYT10, SYT13, SYT14, SYT4, SYT6, SYTL3, SYTL4, SZT2, TAC3, TACSTD2, TAGLN2, TAMALIN, TAS2R10, TASL, TAX1BP3, TBC1D14, TBC1D22A, TBC1D28, TBC1D3, TBC1D3B, TBC1D3C, TBC1D3D, TBC1D3E, TBC1D3F, TBC1D3G, TBC1D3H, TBC1D3I, TBC1D3K, TBC1D3L, TBC1D5, TBK1, TBX4, TCAF1, TCEA3, TCEANC2, TCTE1, TDRD10, TDRD6, TDRP, TECPR1, TEP1, TEPSIN, TESMIN, TET3, TEX14, TEX36, TEX38, TEX55, TEX9, TFAP2D
TFDP2, TFG, TGFA, TGFB1I1, TGFB2, TGFB3, TGFBR3L, TGFBRAP1, TGM1, THAP7, THBS3, THBS4, THOC3, TIGD6, TIMP1, TIMP3, TIPRL, TLCD2, TLCD5, TLL1, TLR2, TM2D1, TM2D2, TM7SF2, TM9SF3, TMBIM1, TMC4, TMC7, TMCC3, TMED2, TMED8, TMEM102, TMEM108, TMEM109, TMEM121B, TMEM123, TMEM131, TMEM131L, TMEM135, TMEM145, TMEM164, TMEM167A, TMEM178A, TMEM178B, TMEM181, TMEM182, TMEM184C, TMEM198, TMEM209, TMEM215
TMEM231, TMEM234, TMEM241, TMEM248, TMEM25, TMEM256, TMEM263, TMEM267, TMEM270, TMEM35A, TMEM39A, TMEM39B, TMEM45A, TMEM54, TMEM61, TMEM63A, TMEM65, TMEM68, TMEM87B, TMEM8B, TMEM9, TMIE, TMSB4X, TMT1B, TMTC4, TMUB2, TNFAIP8L2, TNFSF12, TNFSF13B, TNFSF14, TNFSF4, TNK2, TNNC2, TNNI3, TNRC6A, TNXB, TOB1, TOM1L2, TOMM34, TOR1A, TOX4, TP53, TP53I3, TP73, TPD52L2, TPK1, TPRA1, TPRG1L, TPSAB1, TRA2A
TRAF3IP2, TRAF3IP3, TRAF7, TRAK2, TRAPPC11, TRAPPC14, TRAPPC2, TRAPPC2B, TRAPPC2L, TRAPPC3L, TRAPPC5, TRAPPC9, TREH, TREM2, TRIM17, TRIM33, TRIM41, TRIM44, TRIM51, TRIM51G, TRIM62, TRIM65, TRIM7, TRIM72, TRIM8, TRIO, TRIP10, TRPC1, TRPM3, TRPM7, TRUB1, TSGA13, TSLP, TSPAN1, TSPAN11, TSPAN12, TSPAN14, TSPAN15, TSPAN8, TSPO, TTC33, TTC9B, TTI1, TTL, TUB, TUFT1, TUSC1, TUSC2, TVP23A, TYR
TYRP1, UBA5, UBA7, UBAP1, UBE2A, UBE2B, UBE3C, UBIAD1, UBR1, UBTD1, UCN, UCN2, UGT1A6, UGT3A1, ULBP2, ULBP3, UNC13B, UNC13C, UNC13D, UNC80, UPF3A, UPP2, UPRT, URM1, USF2, USH1G, USP18, USP27X, USP4, USP40, USP47, USP6, USP9Y, UTP3, VAC14, VAMP7, VAV2, VBP1, VCAN, VGF, VLDLR, VMA22, VN1R1, VNN1, VPS13D, VPS25, VPS29, VPS36, VPS37A, VPS37C
VPS37D, VPS4B, VPS51, VPS53, VRK3, VSIG1, VSTM1, VSTM4, VTA1, VTI1A, VTI1B, VTN, VWA8, VWCE, WASH6P, WASHC1, WASHC2A, WASHC2C, WASHC3, WBP11, WBP4, WDFY1, WDFY2, WDR11, WDR24, WDR38, WDR48, WDR54, WDR59, WDR72, WDR81, WDR83, WDTC1, WFDC10B, WNK3, WNT2, WNT2B, WNT3, WNT3A, WNT4, WNT5B, WNT9B, XAB2, XAGE2, XAGE3, XAGE5, XK, XKR4, XPO1, XRCC2
YBX1, YDJC, YIF1A, YIF1B, YIPF4, YIPF5, YIPF6, YJU2B, ZBTB39, ZC3H10, ZC4H2, ZCCHC18, ZCCHC3, ZDHHC13, ZDHHC14, ZDHHC17, ZDHHC20, ZDHHC24, ZFAND3, ZFP37, ZFP90, ZFYVE16, ZFYVE27, ZFYVE9, ZG16B, ZGLP1, ZIC5, ZMYND19, ZNF10, ZNF132, ZNF133, ZNF143, ZNF213, ZNF215, ZNF229, ZNF232, ZNF266, ZNF326, ZNF33A, ZNF33B, ZNF341, ZNF365, ZNF37A, ZNF442, ZNF510, ZNF511, ZNF526, ZNF530, ZNF540, ZNF550
ZNF563, ZNF569, ZNF574, ZNF581, ZNF586, ZNF605, ZNF613, ZNF614, ZNF624, ZNF626, ZNF638, ZNF644, ZNF691, ZNF768, ZNF813, ZNF891, ZNHIT6, ZNRF1, ZNRF2, ZPR1, ZSWIM3

Category: Vesicles